Organism: Staphylococcus epidermidis (strain ATCC 35984 / DSM 28319 / BCRC 17069 / CCUG 31568 / BM 3577 / RP62A)

Sub-pathway: (S)-dihydroorotate from bicarbonate
Step 1 of 3: Carbamoyl phosphate synthase small chain, gene carA (SERP0768), UniProt Q5HPY9, EC 6.3.5.5
  hydrogencarbonate + L-glutamine + 2 ATP + H2O = carbamoyl phosphate + L-glutamate + 2 ADP + phosphate + 2 H(+) [RHEA:18633]
  L-glutamine + H2O = L-glutamate + NH4(+) [RHEA:15889]
  Function: Small subunit of the glutamine-dependent carbamoyl phosphate synthetase (CPSase). CPSase catalyzes the formation of carbamoyl phosphate from the ammonia moiety of glutamine, carbonate, and phosphate donated by ATP, constituting the first step of 2 biosynthetic pathways, one leading to arginine and/or urea and the other to pyrimidine nucleotides. The small subunit (glutamine amidotransferase) binds and cleaves glutamine to supply the large subunit with the substrate ammonia.
  Evidence for the pathway: by sequence model
Step 1 of 3: Carbamoyl phosphate synthase large chain, gene carB (SERP0769), UniProt Q5HPY8, EC 6.3.4.16, 6.3.5.5
  hydrogencarbonate + L-glutamine + 2 ATP + H2O = carbamoyl phosphate + L-glutamate + 2 ADP + phosphate + 2 H(+) [RHEA:18633]
  hydrogencarbonate + NH4(+) + 2 ATP = carbamoyl phosphate + 2 ADP + phosphate + 2 H(+) [RHEA:18029]
  Cofactors: Mg(2+), Mn(2+)
  Function: Large subunit of the glutamine-dependent carbamoyl phosphate synthetase (CPSase). CPSase catalyzes the formation of carbamoyl phosphate from the ammonia moiety of glutamine, carbonate, and phosphate donated by ATP, constituting the first step of 2 biosynthetic pathways, one leading to arginine and/or urea and the other to pyrimidine nucleotides. The large subunit (synthetase) binds the substrates ammonia (free or transferred from glutamine from the small subunit), hydrogencarbonate and ATP and carries out an ATP-coupled ligase reaction, activating hydrogencarbonate by forming carboxy phosphate which reacts with ammonia to form carbamoyl phosphate.
  Evidence for the pathway: by sequence model
Step 2 of 3: Aspartate carbamoyltransferase catalytic subunit, gene pyrB (SERP0766), UniProt Q5HPZ1, EC 2.1.3.2
  carbamoyl phosphate + L-aspartate = N-carbamoyl-L-aspartate + phosphate + H(+) [RHEA:20013]
  Function: Catalyzes the condensation of carbamoyl phosphate and aspartate to form carbamoyl aspartate and inorganic phosphate, the committed step in the de novo pyrimidine nucleotide biosynthesis pathway.
  Evidence for the pathway: by sequence model
Step 3 of 3: Dihydroorotase, gene pyrC (SERP0767), UniProt Q5HPZ0, EC 3.5.2.3
  (S)-dihydroorotate + H2O = N-carbamoyl-L-aspartate + H(+) [RHEA:24296]
  Cofactors: Zn(2+)
  Function: Catalyzes the reversible cyclization of carbamoyl aspartate to dihydroorotate.
  Evidence for the pathway: by sequence model

Sub-pathway: UMP from orotate
Step 1 of 2: Orotate phosphoribosyltransferase, gene pyrE (SERP0771), UniProt Q5HPY6, EC 2.4.2.10
  orotidine 5'-phosphate + diphosphate = orotate + 5-phospho-alpha-D-ribose 1-diphosphate [RHEA:10380]
  Cofactors: Mg(2+)
  Function: Catalyzes the transfer of a ribosyl phosphate group from 5-phosphoribose 1-diphosphate to orotate, leading to the formation of orotidine monophosphate (OMP).
  Evidence for the pathway: by sequence model
Step 2 of 2: Orotidine 5'-phosphate decarboxylase, gene pyrF (SERP0770), UniProt Q5HPY7, EC 4.1.1.23
  orotidine 5'-phosphate + H(+) = UMP + CO2 [RHEA:11596]
  Evidence for the pathway: by sequence model

Pathway: UMP biosynthesis via de novo pathway (pyrimidine metabolism) in Staphylococcus epidermidis (strain ATCC 35984 / DSM 28319 / BCRC 17069 / CCUG 31568 / BM 3577 / RP62A).
